Data on one enzyme class from the literature (BRENDA) (part 1 of 2)
Reaction: 2 S-adenosyl-L-methionine + uroporphyrinogen III = 2 S-adenosyl-L-homocysteine + precorrin-2

Natural substrates and products:
- uroporphyrinogen III synthase is fused to uroporphyrinogen III methyltransferase in Desulfovibrio vulgaris; Desulfovibrio vulgaris [Lobo 2009]
- 2 S-adenosyl-L-methionine + uroporphyrinogen III -> 2 S-adenosyl-L-homocysteine + dihydrosirohydrochlorin + 2 H+ (involved in biosynthesis of cobalamin; product: product is precorrin-2); Pseudomonas denitrificans (nom. rej.), Pseudomonas denitrificans (nom. rej.) SC510, Propionibacterium freudenreichii [Blanche 1989, Crouzet 1990, Sattler 1995]
- 2 S-adenosyl-L-methionine + uroporphyrinogen III -> 2 S-adenosyl-L-homocysteine + dihydrosirohydrochlorin + 2 H+ (involved in biosynthesis of siroheme; product: product is precorrin-2); Zea mays, Arabidopsis thaliana, Saccharomyces cerevisiae [Sakakibara 1996, Leustek 1997, Raux 1999]
- 2 S-adenosyl-L-methionine + uroporphyrinogen III -> 2 S-adenosyl-L-homocysteine + dihydrosirohydrochlorin + 2 H+ (involved in biosynthesis of sirohydrochlorin; product: product is precorrin-2); Escherichia coli, Propionibacterium freudenreichii [Warren 1990a, Warren 1990b, Sattler 1995]
- 2 S-adenosyl-L-methionine + uroporphyrinogen III -> 2 S-adenosyl-L-homocysteine + dihydrosirohydrochlorin + 2 H+ (no synthesis of cobalamin; product: product is precorrin-2); Arabidopsis thaliana [Leustek 1997]
- 2 S-adenosyl-L-methionine + uroporphyrinogen III -> 2 S-adenosyl-L-homocysteine + dihydrosirohydrochlorin + 2 H+ (product: product is precorrin-2); Geobacillus stearothermophilus, Salmonella enterica subsp. enterica serovar Typhimurium, Escherichia coli, Pseudomonas denitrificans (nom. rej.) [Chou 1995, Raux 1999]
- 2 S-adenosyl-L-methionine + uroporphyrinogen III -> 2 S-adenosyl-L-homocysteine + precorrin-2; Escherichia coli [Wang 2014b]
- 2 S-adenosyl-L-methionine + uroporphyrinogen III -> 2 S-adenosyl-L-homocysteine + precorrin-2 (overall reaction); Hordeum vulgare [Wang 2014a]
- 2 S-adenosyl-L-methionine + uroporphyrinogen III; comment, then products: involved in biosynthesis of cobalamin 2 S-adenosyl-L-homocysteine + dihydrosirohydrochlorin + 2 H+ product is precorrin-2 (not stated); Escherichia coli [Woodcock 1998]
- S-adenosyl-L-methionine + precorrin-1 -> S-adenosyl-L-homocysteine + precorrin-2; Hordeum vulgare [Wang 2014a]
- S-adenosyl-L-methionine + precorrin-2 -> S-adenosyl-L-homocysteine + trimethylpyrrocorphin; Escherichia coli [Wang 2014b]
- S-adenosyl-L-methionine + uroporphyrinogen III -> S-adenosyl-L-homocysteine + precorrin-1; Hordeum vulgare [Wang 2014a]
- uroporphyrinogen III + S-adenosyl-L-methionine -> precorrin-2 + S-adenosyl-L-homocysteine; Pseudomonas aeruginosa [Storbeck 2009]
- uroporphyrinogen III + S-adenosyl-L-methionine -> precorrin-2 + S-adenosyl-L-homocysteine (via precorrin-1); Desulfovibrio vulgaris [Lobo 2009]

Substrates and products:
- at high enzyme concentrations NirE catalyzes an overmethylation of uroporphyrinogen III, resulting in the formation of trimethylpyrrocorphin; Pseudomonas aeruginosa [Storbeck 2009]
- no formation of sirohydrochlorin in presence of NAD+ or NADP+; Arabidopsis thaliana [Leustek 1997]
- uroporphyrin III is not a substrate of the enzyme; Pseudomonas denitrificans (nom. rej.) [Blanche 1989]
- 2 S-adenosyl-L-methionine + uroporphyrinogen III -> 2 S-adenosyl-L-homocysteine + dihydrosirohydrochlorin + 2 H+ (methylates positions 2 and 7; product: product is precorrin-2); Escherichia coli [Warren 1990a, Warren 1990b, Raux 1999]
- 2 S-adenosyl-L-methionine + uroporphyrinogen III -> 2 S-adenosyl-L-homocysteine + dihydrosirohydrochlorin + 2 H+ (product: after prolonged incubation (15 h) also tri- and tetra-methylated compounds formed, third methyl group at position 12); Propionibacterium freudenreichii [Sattler 1995]
- 2 S-adenosyl-L-methionine + uroporphyrinogen III -> 2 S-adenosyl-L-homocysteine + dihydrosirohydrochlorin + 2 H+ (product: produces equal amounts of precorrin-1 and precorrin-2); Pseudomonas denitrificans (nom. rej.) [Blanche 1989]
- 2 S-adenosyl-L-methionine + uroporphyrinogen III -> 2 S-adenosyl-L-homocysteine + dihydrosirohydrochlorin + 2 H+ (product: product is precorrin-2); Pseudomonas denitrificans (nom. rej.), Pseudomonas denitrificans (nom. rej.) SC510, Propionibacterium freudenreichii, Zea mays, Arabidopsis thaliana, Saccharomyces cerevisiae [Blanche 1989, Crouzet 1990, Sattler 1995, Sakakibara 1996, Leustek 1997, Raux 1999]
- 2 S-adenosyl-L-methionine + uroporphyrinogen III -> 2 S-adenosyl-L-homocysteine + precorrin-2; Methanobacterium ivanovii, Staphylococcus aureus, Staphylococcus aureus Newman [Blanche 1991, Videira 2020]
- 2 S-adenosyl-L-methionine + uroporphyrinogen III => 2 S-adenosyl-L-homocysteine + precorrin-2; Pseudomonas aeruginosa [Storbeck 2011]
- 2 S-adenosyl-L-methionine + uroporphyrinogen III involved in biosynthesis of cobalamin; products: 2 S-adenosyl-L-homocysteine + dihydrosirohydrochlorin + 2 H+ product is precorrin-2; Escherichia coli [Woodcock 1998]
- 2 S-adenosyl-L-methionine + uroporphyrinogen III methylates positions 2 and 7; products: 2 S-adenosyl-L-homocysteine + dihydrosirohydrochlorin + 2 H+ product is precorrin-2; Escherichia coli [Woodcock 1998]
- S-adenosyl-L-methionine + heptacarboxyporphyrinogen III -> ?; Pseudomonas denitrificans (nom. rej.) [Blanche 1989]
- S-adenosyl-L-methionine + hexacarboxyporphyrinogen III -> ?; Pseudomonas denitrificans (nom. rej.) [Blanche 1989]
- S-adenosyl-L-methionine + pentacarboxyporphyrinogen III -> ?; Pseudomonas denitrificans (nom. rej.) [Blanche 1989]
- S-adenosyl-L-methionine + uroporphyrinogen I -> ?; Pseudomonas denitrificans (nom. rej.) [Blanche 1989]
- S-adenosyl-L-methionine + uroporphyrinogen I -> ? (methylates positions 2 and 7); Escherichia coli, Propionibacterium freudenreichii [Warren 1990a, Sattler 1995]
- S-adenosyl-L-methionine + uroporphyrinogen III -> ?; Limosilactobacillus reuteri, Limosilactobacillus reuteri CRL 1098 [Vannini 2011]
- uroporphyrinogen III + S-adenosyl-L-methionine -> precorrin-2 + S-adenosyl-L-homocysteine (NirE binds S-adenosyl-L-methionine, although not with the same avidity as reported for other SAM-dependent uroporphyrinogen III methyltransferases involved in siroheme and cobalamin biosynthesis); Pseudomonas aeruginosa [Storbeck 2009]
- uroporphyrinogen III + S-adenosyl-L-methionine -> precorrin-2 + S-adenosyl-L-homocysteine (the enzyme binds S-adenosyl-L-methionine and catalyzes the production of III methyl uroporphyrinogen in vitro); Geobacillus stearothermophilus, Geobacillus stearothermophilus V [Araya 2009]

Cofactors:
- S-adenosyl-L-methionine; Desulfovibrio vulgaris, Geobacillus stearothermophilus, Hordeum vulgare, Escherichia coli [Lobo 2009, Araya 2009, Wang 2014a, Wang 2014b]
- S-adenosyl-L-methionine (dependent on); Pseudomonas aeruginosa [Storbeck 2009]

Metals and ions:
- Co2+ (complete inhibition by 0.1 mM, mechanism unclear); Pseudomonas denitrificans (nom. rej.) [Blanche 1989]

Inhibitors (-):
- no inhibition by cobalamine or intermediates of synthesis; Pseudomonas denitrificans (nom. rej.) [Blanche 1989]
- no substrate inhibition at uroporphyrinogen III concentrations of up to 0.02 mM; Methanobacterium ivanovii [Blanche 1991]
- S-adenosyl-L-homocysteine; Pseudomonas aeruginosa [Storbeck 2011]
- S-adenosyl-L-homocysteine (competitive); Pseudomonas denitrificans (nom. rej.) [Blanche 1989]
- S-adenosyl-L-homocysteine (product inhibition at concentrations above 0.002 mM); Pseudomonas aeruginosa [Storbeck 2009]
- uroporphyrinogen III (substrate inhibition above 0.002 mM); Pseudomonas denitrificans (nom. rej.) [Blanche 1989]
- uroporphyrinogen III (substrate inhibition at concentrations above 0.017 mM); Pseudomonas aeruginosa [Storbeck 2009]

Ki:
- 0.00032 mM for S-adenosyl-L-homocysteine; Pseudomonas denitrificans (nom. rej.) [Blanche 1989]

KM:
- 0.0004 mM for uroporphyrinogen III (pH 8.0, 22°C, CobA/HemD); Desulfovibrio vulgaris [Lobo 2009]
- 0.001 mM for uroporphyrinogen III; Pseudomonas denitrificans (nom. rej.) [Blanche 1989]
- 0.00124 mM for uroporphyrinogen III (pH 8.0, temperature not specified in the publication); Staphylococcus aureus [Videira 2020]
- 0.0034 mM for pentacarboxyporphyrinogen III; Pseudomonas denitrificans (nom. rej.) [Blanche 1989]
- 0.0042 mM for heptacarboxyporphyrinogen III; Pseudomonas denitrificans (nom. rej.) [Blanche 1989]
- 0.0047 mM for hexacarboxyporphyrinogen III; Pseudomonas denitrificans (nom. rej.) [Blanche 1989]
- 0.0063 mM for S-adenosyl-L-methionine; Pseudomonas denitrificans (nom. rej.) [Blanche 1989]
- 0.052 mM for uroporphyrinogen III (pH 7.7, 30°C); Methanobacterium ivanovii [Blanche 1991]

kcat:
- 38 s-1 for uroporphyrinogen III; Pseudomonas denitrificans (nom. rej.) [Blanche 1989]

Specific activity:
- 0.000044 µmol/min/mg (recombinant enzyme); Pseudomonas aeruginosa [Storbeck 2009]
- 0.003 µmol/min/mg (purified recombinant CobA/HemD); Desulfovibrio vulgaris [Lobo 2009]
- 0.0062 µmol/min/mg (purified enzyme); Pseudomonas denitrificans (nom. rej.) [Blanche 1989]
- 0.0091 µmol/min/mg (purified enzyme); Arabidopsis thaliana [Leustek 1997]
- 0.026 µmol/min/mg (pH 7.7, 30°C); Methanobacterium ivanovii [Blanche 1991]
- 0.72 µmol/min/mg (pH 8.0, temperature not specified in the publication); Staphylococcus aureus [Videira 2020]

Function:
- metabolism (the enzyme is important in the heme d1 biosynthesis, the essential prosthetic group of the dissimilatory nitrite reductase cytochrome cd1 requiring the methylation of the tetrapyrrole precursor uroporphyrinogen III at positions C-2 and C-7, pathway overview); Pseudomonas aeruginosa [Storbeck 2009]
- metabolism (the enzyme is involved in the tetrapyrrole biosynthesis. Uroporphyrinogen III represents the first branch point in the pathway, where the action of enzymes such as HemE, F (N) and G results in the formation of protoporphyrin IX, a precursor of modified tetrapyrroles such as haem and chlorophyll. Alternatively, uroporphyrinogen III can undergo a S-adenosylmethionine-dependent transmethylation positions 2 and 7, by CysG, Met1p or CobA depending on the organism, to generate precorrin-2, a highly unstable yellow dipyrrocorphin, overview); Desulfovibrio vulgaris [Lobo 2009]
- metabolism (uroporphyrinogen III synthase/methyltransferase is a key bifunctional enzyme in the biosynthesis of cobalamin and other tetrapyrrols); Limosilactobacillus reuteri [Vannini 2011]
- physiological function (enzyme overexpression confers resistance of the Escherichia coli cells to potassium tellurite that inhibits cell growth); Escherichia coli [Wang 2014b]
- physiological function (overexpression of UPM1 signals higher nitrite reductase (NII) and sulfite reductase gene and gene product expression. Increased NII expression regulates and enhances the transcript and protein abundance of nitrate reductase. Due to higher N and S assimilation in these plants, total protein content increases. Consequently, chlorophyll biosynthesis increases and upregulates photosynthetic electron transport and carbon assimilation. In the antisense plants, the transcript abundance, and protein content of nitrite reductase (NII) and sulfite reductase decrease, resulting in reduced total protein and chlorophyll content); Arabidopsis thaliana [Garai 2018]
- physiological function (the role of SUMT methyltransferase in tellurite(ate) detoxification is not related to tellurium volatilization); Geobacillus stearothermophilus [Araya 2009]

Expression:
- up-regulated (expression of both uroporphyrinogen III methyl transferase (UPM1) and sirohydrochlorin ferrochelatase (SIRB) is minimal in etiolated seedlings and is upregulated in light. The promoters show the presence of several light-responsive elements like GATA box, G box, I box, SORLIP2, SORLIP5, SORLREP3 and SORLREP4); Arabidopsis thaliana [Garai 2016]

Localisation:
- chloroplast; Arabidopsis thaliana, Hordeum vulgare [Leustek 1997, Wang 2014a]
- soluble; Propionibacterium freudenreichii, Thermus thermophilus [Sattler 1995, Rehse 2005]

Source tissue:
- expression in all tissues analyzed; Arabidopsis thaliana [Garai 2016]
- leaf (predominant expression); Arabidopsis thaliana [Garai 2016]
- seedling (leaves); Hordeum vulgare [Wang 2014c]

Variants:
- construction of a nirE transposon mutant, which is not complemented by native cobA encoding the SAM-dependent uroporphyrinogen III methyltransferase involved in cobalamin formation, overview; Pseudomonas aeruginosa [Storbeck 2009]
- deletion mutants, truncated one deleting the C-terminal extra 52 amino acids actively expressed in Escherichia coli, the mature SUMT fusion mutant or the mature SUMT deleting the N-terminal 36 amino acids including glycine-rich region involved directly in SAM binding expressed as an inclusion body in Escherichia coli; Zea mays [Fan 2006]
- separation of the individual enzyme activities, uroporphyrinogen III synthase and uroporphyrinogen III methyltransferase, by dissecting the relevant gene to allow the production of two distinct proteins; Desulfovibrio vulgaris [Lobo 2009]
- D227A full activity; Escherichia coli [Woodcock 1998]
- D248A no transmethylase activity; Escherichia coli [Woodcock 1998]
- D303A full activity; Escherichia coli [Woodcock 1998]
- D47N (binds about a quarter the quantity of S-adenosyl-L-methionine compared with wild-type, reaction product is only poxidised precorrin-1); Pseudomonas denitrificans (nom. rej.) [Vevodova 2004]
- E114Q (increase in the root mean square deviations of the uroporphyrinogen III substrate in respect to the wild-type); Pseudomonas aeruginosa [Singh 2016]
- E114Q (the mutant shows strongly reduced activity compared to the wild type enzyme); Pseudomonas aeruginosa [Storbeck 2011]
- F106A (considerably less soluble than wild-type, no binding of S-adenosyl-L-methionine, no enzymic activity); Pseudomonas denitrificans (nom. rej.) [Vevodova 2004]
- G12A (site-directed mutagenesis of cobA abolishes the tellurite resistance of the mesophilic, heterologous host Escherichia coli and the SUMT activity in vitro. Cells overexpressing SUMT G12A show 7fold less tolerance to K2TeO3 as compared to that exhibit by cells expressing the wild-type methyltransferase); Geobacillus stearothermophilus [Araya 2009]
- G189K (increase in activity compared to wild-type. The side chain of K189 makes electrostatic interactions with the propionate side chain of ring B with an average distance of 4.0 A. The backbone of K189 makes hydrogen bonds with the propionate side chain of ring B of uroporphyrinogen III); Pseudomonas aeruginosa [Singh 2016]
- G189K (the mutant shows increased activity and reduced S-adenosyl-L-methionine-binding ability compared to the wild type enzyme); Pseudomonas aeruginosa [Storbeck 2011]
- G189N (increase in activity compared to wild-type. Both side chain and the backbone of N189 residue participates in hydrogen bonds with the propionate side chain of ring B of uroporphyrinogen III); Pseudomonas aeruginosa [Singh 2016]
- G189N (the mutant shows increased activity and reduced S-adenosyl-L-methionine-binding ability compared to the wild type enzyme); Pseudomonas aeruginosa [Storbeck 2011]
- G224A unable to bind S-adenosyl-L-methionine; Escherichia coli [Woodcock 1998]
- H161F (the mutant shows reduced activity compared to the wild type enzyme); Pseudomonas aeruginosa [Storbeck 2011]
- K102A (the mutant shows no activity and strongly reduced S-adenosyl-L-methionine-binding ability compared to the wild type enzyme); Pseudomonas aeruginosa [Storbeck 2011]
- K270I full activity; Escherichia coli [Woodcock 1998]
- L49A (binds about half the quantity of S-adenosyl-L-methionine compared with wild-type, reaction products are oxidised forms of both precorrin-1 and precorrin-2); Pseudomonas denitrificans (nom. rej.) [Vevodova 2004]
- M184A (slight enzymic activity); Pseudomonas denitrificans (nom. rej.) [Vevodova 2004]
- M186L (loss of hydrophobic interactions between the side chain of L186 and methyl group of SAM); Pseudomonas aeruginosa [Singh 2016]
- M186L (the mutant shows strongly reduced activity and reduced S-adenosyl-L-methionine-binding ability compared to the wild type enzyme); Pseudomonas aeruginosa [Storbeck 2011]
- R111K (the mutant shows strongly reduced activity and reduced S-adenosyl-L-methionine-binding ability compared to the wild type enzyme); Pseudomonas aeruginosa [Storbeck 2011]
- R111K (the side chain of residue R111 stabilizes the uroporphyrinogen III ring A acetate side chain by electrostatic interactions. Mutant R111K makes very unstable interactions with an average distance of 5 A between the acetate of ring A of uroporphyrinogen III); Pseudomonas aeruginosa [Singh 2016]
- R149K (the mutant shows no activity compared to the wild type enzyme); Pseudomonas aeruginosa [Storbeck 2011]
- R298L unable to bind S-adenosyl-L-methionine; Escherichia coli [Woodcock 1998]
- R309L no transmethylase activity; Escherichia coli [Woodcock 1998]
- R51D (residue R51 is mainly involved in stabilization of the propionate side chain of ring A by hydrophobic interactions with an average distance of 4.1 A. In the mutant R51K, the side chain of K51 makes stable electrostatic interactions with the acetate side chain of ring A, however there are no hydrophobic interactions); Pseudomonas aeruginosa [Singh 2016]
- R51K (the mutant shows reduced activity and reduced S-adenosyl-L-methionine-binding ability compared to the wild type enzyme); Pseudomonas aeruginosa [Storbeck 2011]
- T130A (considerably less soluble than wild-type, no binding of S-adenosyl-L-methionine); Pseudomonas denitrificans (nom. rej.) [Vevodova 2004]
- Y183A (considerably less soluble than wild-type, no binding of S-adenosyl-L-methionine, no enzyminc activity); Pseudomonas denitrificans (nom. rej.) [Vevodova 2004]

Subunits:
- x * 30000, SDS-PAGE; Hordeum vulgare [Wang 2014a]
- x * 40000, SDS-PAGE; Staphylococcus aureus [Videira 2020]
- x * 51000, SDS-PAGE; Limosilactobacillus reuteri [Vannini 2011]
- x * 55000, about, recombinant CobA/HemD, SDS-PAGE; Desulfovibrio vulgaris [Lobo 2009]
- dimer (crystallization data); Pseudomonas denitrificans (nom. rej.) [Vevodova 2004]
- dimer (crystallization data, 2 * 26233, calculated); Thermus thermophilus [Rehse 2005]
- dimer (homodimer, 2 * 27000, SDS-PAGE, gel filtration); Geobacillus stearothermophilus [Chou 1995]
- dimer (homodimer, 2 * 30000, SDS-PAGE, gel filtration); Pseudomonas denitrificans (nom. rej.) [Blanche 1989]
- homodimer; Pseudomonas aeruginosa [Storbeck 2011]
- homodimer (2 * 29000, SDS-PAGE); Methanobacterium ivanovii [Blanche 1991]
- homodimer (2 * 30000, SDS-PAGE); Pseudomonas aeruginosa [Storbeck 2009]
- homodimer (2 * 30000, recombinant enzyme, SDS-PAGE); Geobacillus stearothermophilus [Araya 2009]
- homodimer (2 * 34000, SDS-PAGE); Zea mays [Fan 2006]
- monomer (SDS-PAGE, gel filtration); Escherichia coli [Warren 1990b]

Molecular weight:
- 26233 Da (crystallization data, 2 * 26233, calculated); Thermus thermophilus [Rehse 2005]
- 27000 Da (SDS-PAGE); Propionibacterium freudenreichii [Sattler 1995]
- 27000 Da (homodimer, 2 * 27000, SDS-PAGE, gel filtration); Geobacillus stearothermophilus [Chou 1995]
- 27610 Da (calculated from DNA sequence); Geobacillus stearothermophilus [Chou 1995]
- 28000 Da (SDS-PAGE); Geobacillus stearothermophilus [Chou 1995]
- 29000 Da (2 * 29000, SDS-PAGE); Methanobacterium ivanovii [Blanche 1991]
- 29200 Da (calculated from DNA sequence); Pseudomonas denitrificans (nom. rej.) [Crouzet 1990]
- 30000 Da (2 * 30000, SDS-PAGE); Pseudomonas aeruginosa [Storbeck 2009]
- 30000 Da (2 * 30000, recombinant enzyme, SDS-PAGE); Geobacillus stearothermophilus [Araya 2009]
- 30000 Da (SDS-PAGE); Pseudomonas denitrificans (nom. rej.) [Blanche 1989]
- 30000 Da (x * 30000, SDS-PAGE); Hordeum vulgare [Wang 2014a]
- 34000 Da (2 * 34000, SDS-PAGE); Zea mays [Fan 2006]
- 39900 Da (calculated from DNA sequence); Arabidopsis thaliana [Leustek 1997]
- 41000 Da (SDS-PAGE); Arabidopsis thaliana [Leustek 1997]
- 49930 Da (calculated from DNA-sequence); Escherichia coli [Warren 1990b]
- 50000 Da (gel filtration); Geobacillus stearothermophilus [Chou 1995]
- 51000 Da (x * 51000, SDS-PAGE); Limosilactobacillus reuteri [Vannini 2011]
- 52000 Da (SDS-PAGE); Escherichia coli [Warren 1990b]
- 52000 Da (gel filtration); Zea mays [Fan 2006]
- 55000 Da (x * 55000, about, recombinant CobA/HemD, SDS-PAGE); Desulfovibrio vulgaris [Lobo 2009]
- 56000 Da (gel filtration); Pseudomonas denitrificans (nom. rej.) [Blanche 1989]
- 58200 Da (gel filtration); Methanobacterium ivanovii [Blanche 1991]
- 60000 Da (gel filtration); Pseudomonas aeruginosa [Storbeck 2009]
- 60000 Da (recombinant enzyme, native PAGE and gel filtration); Geobacillus stearothermophilus [Araya 2009]
- 66000 Da (gel filtration); Escherichia coli [Warren 1990b]
- 67000 Da (SDS-PAGE, uncleaved fusion protein); Arabidopsis thaliana [Leustek 1997]
- 79000 Da (dynamic light scattering assay); Zea mays [Fan 2006]

pH optimum:
- 7.7-7.8; Pseudomonas denitrificans (nom. rej.) [Blanche 1989]
- 8 (assay at); Desulfovibrio vulgaris, Pseudomonas aeruginosa [Lobo 2009, Storbeck 2009]

Temperature optimum:
- 22 °C (assay at room temperature); Desulfovibrio vulgaris [Lobo 2009]
- 37 °C (assay at); Pseudomonas aeruginosa [Storbeck 2009]

Thermal stability:
- 65 °C (thermostable, 17% of activity remaining after 10 min incubation); Geobacillus stearothermophilus [Chou 1995]

Stability:
- complete loss of activity when treated with Triton X-100; Arabidopsis thaliana [Leustek 1997]

Storage:
- 4°C, 10 mM Tris, pH 7.7, stable for several weeks; Pseudomonas denitrificans (nom. rej.) [Blanche 1989]

Enzyme: EC 2.1.1.107: uroporphyrinogen-III C-methyltransferase.
Class: Transferases > Transferring one-carbon groups > Methyltransferases
Synonyms: adenosylmethionine-uroporphyrinogen III methyltransferase, CobA, CobA/HemD, HemD-CobA, NirE, S-adenosyl-L-methionine dependent uroporphyrinogen III methylase, S-adenosyl-L-methionine-dependent uroporphyrinogen III methyltransferase, S-adenosyl-L-methionine: uroporphyrinogen III methyltransferase, S-adenosyl-L-methionine:uroporphyrinogen III methyltransferase, SAM-dependent uroporphyrinogen III methyltransferase, sirohaem synthase, SUMT, UMT, uroporphyrinogen III C-methyltransferase, uroporphyrinogen III methylase, uroporphyrinogen III methyltransferase, uroporphyrinogen III methyltransferase/synthase, uroporphyrinogen III synthase/methyltransferase, uroporphyrinogen methyltransferase,
BRENDA pathways: heme metabolism
MetaCyc pathways: cob(II)yrinate a,c-diamide biosynthesis I (early cobalt insertion); cob(II)yrinate a,c-diamide biosynthesis II (late cobalt incorporation); factor 430 biosynthesis; siroheme biosynthesis
KEGG pathways: Biosynthesis of secondary metabolites; Microbial metabolism in diverse environments; Porphyrin metabolism
Protein:
- Escherichia coli, Pseudomonas denitrificans (nom. rej.), Geobacillus stearothermophilus, Zea mays, Saccharomyces cerevisiae, Salmonella enterica subsp. enterica serovar Typhimurium, Thermus thermophilus, Limosilactobacillus reuteri, Limosilactobacillus reuteri CRL 1098, Arabidopsis thaliana [Warren 1990a, Warren 1990b, Blanche 1989, Chou 1995, Sakakibara 1996, Woodcock 1998, Raux 1999, Rehse 2005, Vevodova 2004, Fan 2006, Vannini 2011, Wang 2014b, Garai 2016, Garai 2018]
- gene cobA/hemD; Desulfovibrio vulgaris [Lobo 2009]
- gene nirE; Pseudomonas aeruginosa [Storbeck 2009]
- A0A0H3KAA0; Staphylococcus aureus, Staphylococcus aureus Newman [Videira 2020]
- cobA (P29564); Methanobacterium ivanovii [Blanche 1991]
- cobA (Q51720); Propionibacterium freudenreichii [Sattler 1995]
- cobB (P21632); Pseudomonas denitrificans (nom. rej.) [Crouzet 1990]
- D2KI47; Hordeum vulgare [Wang 2014a]
- F2CPW6; Hordeum vulgare [Wang 2014c]
- nirE (P95417); Pseudomonas aeruginosa [Storbeck 2011, Singh 2016]
- Q6TA16 (gene cobA); Geobacillus stearothermophilus, Geobacillus stearothermophilus V [Araya 2009]
- UPM1 (Q96532) (genomic DNA, cDNA has accession number L47479); Arabidopsis thaliana [Leustek 1997]

References:
[Warren 1990a] Warren, M.J.; Gonzalez, M.D.; Williams, H.J.; Stolowich, N.J.; Scott, A.I. Uroporpyrinogen III methylase catalyzes the enzymatic synthesis of sirohydrochlorines II and IV by a clockwise mechanism (1990), J. Am. Chem. Soc., 112, 5343-5345.
[Warren 1990b] Warren, M.J.; Roessner, C.A.; Santander, P.J.; Scott, A.I. The Escherichia coli cysG gene encodes S-adenosylmethionine-dependent uroporphyrinogen III methylase (1990), Biochem. J., 265, 725-729.
[Blanche 1989] Blanche, F.; Debussche, L.; Thibaut, D.; Crouzet, J.; Cameron, B. Purification and characterization of S-adenosyl-L-methionine: uroporphyrinogen III methyltransferase from Pseudomonas denitrificans (1989), J. Bacteriol., 171, 4222-4231.
[Crouzet 1990] Crouzet, J.; Cauchois, L.; Blanche, F.; Debussche, L.; Thibaut, D.; Rouyez, M.C.; Rigault, S.; Mayaux, J.F.; Cameron, B. Nucleotide sequence of a Pseudomonas denitrificans 5.4-kilobase DNA fragment containing five cob genes and identification of structural genes encoding S-adenosyl-L-methionine: uroporphyrinogen III methyltransferase and cobyrinic acid a,c-diamide synthase (1990), J. Bacteriol., 172, 5968-5979.
[Sattler 1995] Sattler, I.; Roessner, C.A.; Stolowich, N.J.; Hardin, S.H.; Harris-Haller, L.W.; Yokubaitis, N.T.; Murooka, Y.; Hashimoto, Y.; Scott, A.I. Cloning, sequencing, and expression of the uroporphyrinogen III methyltransferease cobA gene of Propionibacterium freudenreichii (shermanii) (1995), J. Bacteriol., 177, 1564-1569.
[Chou 1995] Chou, P.L.; Ohtsuka, M.; Minowa, T.; Yamasato, K.; Sakano, Y.; Matsuzawa, H.; Ohta, T.; Sakai, H. Reddish Escherichia coli cells caused by overproduction of Bacillus stearothermophilus uroporphyrinogen III methylase: cloning, sequencing, and expression of the gene (1995), Biosci. Biotechnol. Biochem., 59, 1817-1824.
[Sakakibara 1996] Sakakibara, H.; Takei, K.; Sugiyama, T. Isolation and characterization of a cDNA that encodes maize uroporphyrinogen III methyltransferase, an enzyme involved in the synthesis of siroheme, which is a prosthetic group of nitrite reductase (1996), Plant J., 10, 883-892.
[Leustek 1997] Leustek, T.; Smith, M.; Murillo, M.; Singh, D.P.; Smith, A.G.; Woodcock, S.C.; Awan, S.J.; Warren, M.J. Siroheme biosynthesis in higher plants. Analysis of an S-adenosyl-L-methionine-dependent uroporphyrinogen III methyltransferase from Arabidopsis thaliana (1997), J. Biol. Chem., 272, 2744-2752.
[Woodcock 1998] Woodcock, S.C.; Raux, E.; Levillayer, F.; Thermes, C.; Rambach, A.; Warren, M.J. Effect of mutations in the transmethylase and dehydrogenase/chelatase domains of siroheme synthase (CysG) on siroheme and cobalamin biosynthesis (1998), Biochem. J., 330, 121-129.
[Raux 1999] Raux, E.; McVeigh, T.; Peters, S.E.; Leustek, T.; Warren, M.J. The role of Saccharomyces cerevisiae MET1p and MET8p in sirohaem and cobalamin biosynthesis (1999), Biochem. J., 338, 701-708.
[Rehse 2005] Rehse, P.H.; Kitao, T.; Tahirov, T.H. Structure of a closed-form uroporphyrinogen-III C-methyltransferase from Thermus thermophilus (2005), Acta Crystallogr. Sect. D, 61, 913-919.
[Vevodova 2004] Vevodova, J.; Graham, R.M.; Raux, E.; Schubert, H.L.; Roper, D.I.; Brindley, A.A.; Ian Scott, A.; Roessner, C.A.; Stamford, N.P.; Elizabeth Stroupe, M.; Getzoff, E.D.; Warren, M.J.; Wilson, K.S. Structure/function studies on a S-adenosyl-L-methionine-dependent uroporphyrinogen III C methyltransferase (SUMT), a key regulatory enzyme of tetrapyrrole biosynthesis (2004), J. Mol. Biol., 344, 419-433.
[Fan 2006] Fan, J.; Wang, D.; Liang, Z.; Guo, M.; Teng, M.; Niu, L. Maize uroporphyrinogen III methyltransferase: overexpression of the functional gene fragments in Escherichia coli and one-step purification (2006), Protein Expr. Purif., 46, 40-46.
[Lobo 2009] Lobo, S.A.; Brindley, A.; Warren, M.J.; Saraiva, L.M. Functional characterization of the early steps of tetrapyrrole biosynthesis and modification in Desulfovibrio vulgaris Hildenborough (2009), Biochem. J., 420, 317-325.
[Storbeck 2009] Storbeck, S.; Walther, J.; Mueller, J.; Parmar, V.; Schiebel, H.M.; Kemken, D.; Duelcks, T.; Warren, M.J.; Layer, G. The Pseudomonas aeruginosa nirE gene encodes the S-adenosyl-L-methionine-dependent uroporphyrinogen III methyltransferase required for heme d1 biosynthesis (2009), FEBS J., 276, 5973-5982.
[Araya 2009] Araya, M.A.; Tantalean, J.C.; Perez, J.M.; Fuentes, D.E.; Calderon, I.L.; Saavedra, C.P.; Burra, R.; Chasteen, T.G.; Vasquez, C.C. Cloning, purification and characterization of Geobacillus stearothermophilus V uroporphyrinogen-III C-methyltransferase: evaluation of its role in resistance to potassium tellurite in Escherichia coli (2009), Res. Microbiol., 160, 125-133.
[Vannini 2011] Vannini, V.; Rodriguez, A.; Vera, J.L.; de Valdez, G.F.; Taranto, M.P.; Sesma, F. Cloning and heterologous expression of Lactobacillus reuteri uroporphyrinogen III synthase/methyltransferase gene (cobA/hemD): preliminary characterization (2011), Biotechnol. Lett., 33, 1625-1632.
[Storbeck 2011] Storbeck, S.; Saha, S.; Krausze, J.; Klink, B.U.; Heinz, D.W.; Layer, G. Crystal structure of the heme d1 biosynthesis enzyme NirE in complex with its substrate reveals new insights into the catalytic mechanism of S-adenosyl-L-methionine-dependent uroporphyrinogen III methyltransferases (2011), J. Biol. Chem., 286, 26754-26767.
[Blanche 1991] Blanche, F.; Robin, C.; Couder, M.; Faucher, D.; Cauchois, L.; Cameron, B.; Crouzet, J. Purification, characterization, and molecular cloning of S-adenosyl-L-methionine:uroporphyrinogen III methyltransferase from Methanobacterium ivanovii (1991), J. Bacteriol., 173, 4637-4645.
[Wang 2014a] Wang, Z.; Li, S.; Li, J.; Li, J.; Rong, L.; Cheng, B.; Fan, J. Engineering uroporphyrinogen III methyltransferase as a red fluorescent reporter in E. coli (2014), Enzyme Microb. Technol., 61-62, 1-6.
[Wang 2014b] Wang, Z.; Yan, H.; Li, S.; Zhang, K.; Cheng, B.; Fan, J. Coupled selection of protein solubility in E. coli using uroporphyrinogen III methyltransferase as red fluorescent reporter (2014), J. Biotechnol., 186, 169-174.
[Wang 2014c] Wang, Z.; Li, S.; Li, J.; Li, J.; Rong, L.; Cheng, B.; Fan, J. Engineering uroporphyrinogen III methyltransferase as a red fluorescent reporter in E. coli (2014), Enzyme Microb. Technol., 61-62, 1-6 .
[Garai 2016] Garai, S.; Joshi, N.C.; Tripathy, B.C. Phylogenetic analysis and photoregulation of siroheme biosynthesis genes uroporphyrinogen III methyltransferase and sirohydrochlorin ferrochelatase of Arabidopsis thaliana (2016), Physiol. Mol. Biol. Plants, 22, 351-359 .
[Videira 2020] Videira, M.A.M.; Lobo, S.A.L.; Sousa, F.L.; Saraiva, L.M. Identification of the sirohaem biosynthesis pathway in Staphylococcus aureus (2020), FEBS J., 287, 1537-1553 .
[Garai 2018] Garai, S.; Tripathy, B. Alleviation of nitrogen and sulfur deficiency and enhancement of photosynthesis in arabidopsis thaliana by overexpression of uroporphyrinogen III methyltransferase (UPM1) (2018), Front. Plant Sci., 8, 2265 .
[Singh 2016] Singh, W.; Karabencheva-Christova, T.G.; Black, G.W.; Ainsley, J.; Dover, L.; Christov, C.Z. Conformational dynamics, ligand binding and effects of mutations in NirE an S-adenosyl-L-methionine dependent methyltransferase (2016), Sci. Rep., 6, 20107 .